PDCD4-AS1 (Homo sapiens): relations recorded in Comparative Toxicogenomics Database
Pathway Commons computed the links between genes from records about chemicals. Many just mean that two genes share a chemical or a treatment in the cited papers.

PDCD4-AS1 has its expression controlled by NOG [PMID 27188386].
PDCD4-AS1 is affected by 17beta-estradiol [PMID 22217510]; N,N-diethyl-m-toluamide [PMID 28991164]; aristolochic acid A [PMID 33212167]; benzo[a]pyrene [PMID 27901495]; butanal [PMID 26079696]; cisplatin [PMID 27392435]; crocidolite asbestos [PMID 29523930]; dorsomorphin [PMID 27188386]; fipronil [PMID 28991164]; gold molecular entity [PMID 34973136]; norethisterone acetate [PMID 22217510]; p-chloromercuribenzoic acid [PMID 26272509, 27188386]; triclosan [PMID 30510588]; valproic acid [PMID 25979313, 26272509, 27188386, 29154799].